Synthesis of vitamin D and the vitamin D metabolic pathway
Vitamin D: Effect on Haematopoiesis and Immune System and Clinical Applications. Mayte Medrano, et al. Int J Mol Sci. 2018 Sep;19(9):2663. PMC6164750, F1

Synthesis of vitamin D and the vitamin D metabolic pathway. The vitamin D metabolites are transported in blood bound primarily to vitamin D binding protein (DBP) (85–88%) and albumin (12–15%).
